Organism: Burkholderia sp. 383
Source: RegPrecise 3
Regulator type: Transcription factor
Regulation mode: repressor
Size: 3 genes in 1 operons
Method: comparative genomics reconstruction; positions are relative to the first gene's start codon

Regulated operons:
Operon Bamb_4158-Bamb_4157-Bamb_4156
  Site: CGTTGCACACGTGTGCAACG at 192 (score 7.5)
  Bamb_4158 (Bcep18194_B0939): Sugar ABC transporter, substrate-binding protein
  Bamb_4157 (Bcep18194_B0940): Sugar ABC transporter, permease protein 2
  Bamb_4156 (Bcep18194_B0941): Sugar ABC sugar transporter, inner membrane subunit

Regulon: Bamb_4155 regulon
Biological process: Sugar utilization
Regulator family: LacI
Regulator locus tag: Bcep18194_B0942
Regulog: Bamb_4155 - Burkholderia
